ATAD2: pathway-derived functional interactions
Reactome functional interaction network. Organism: Homo sapiens.

ATAD2 is acted on by [expression control] CTCF, E2F1, EP300, FOXA2, HDAC2, RAD21, SP1, USF1.
ATAD2 is functionally linked, without direction, to [same complex, shared input] ESR1.